MNXR187310: reaction in the MetaNetX namespace

Reaction: 2 rRNA-fragments = ssRNAs + H2O
Not balanced or not checked.
Compounds:
- rRNA-fragments (MNXM1101119; seedM:cpd36941)
- ssRNAs (MNXM733352; seedM:cpd28540), C15H21O22P4*5, charge -4, SMILES [*]OP(=O)([O-])OC[C@H]1O[C@@H]([*])[C@H](O)[C@@H]1OP(=O)([O-])OC[C@H]1O[C@@H]([*])[C@H](O)[C@@H]1OP(=O)([O-])OC[C@H]1O[C@@H]([*])[C@H](O)[C@@H]1OP(=O)([O-])O[*]
- H2O (WATER; mnx:WATER), H2O, charge 0, SMILES [H]O[H]

The same reaction in each source database:
- ModelSEED rxn47180: H2O + ssRNAs = 2 rRNA-fragments
